Ncbp1 (MGI:MGI:1891840)
GO-CAM causal activity model. Organism: Mus musculus.

Annotated activities:
- Ncbp1 has protein binding; input Per2 [physical interaction: PMID 22767893]